Secondary metabolite biosynthesis in Aspergillus fumigatus (strain ATCC MYA-4609 / CBS 101355 / FGSC A1100 / Af293) (Neosartorya fumigata) (part 2 of 2)

Class: Secondary metabolite biosynthesis

Member: O-methyltransferase tpcA, gene tpcA, UniProt Q4WQZ7, EC 2.1.1.283
  emodin + S-adenosyl-L-methionine => questin + S-adenosyl-L-homocysteine + H(+) [RHEA:36643] PMID:26242966
  Function: O-methyltransferase; part of the gene cluster that mediates the biosynthesis of trypacidin, a mycotoxin with antiprotozoal activity and that plays a role in the infection process (PubMed:26242966, PubMed:26278536). Trypacidin is toxic for human pulmonary and bronchial epithelial cells by initiating the intracellular formation of nitric oxide (NO) and hydrogen peroxide (H(2)O(2)), thus triggering host necrotic cell death (PubMed:22319557). Within the pathway, tpcA acts as an emodin O-methyltransferase that catalyzes methylation of the 8-hydroxy group of emodin to form questin (PubMed:26242966). The pathway begins with the synthesis of atrochrysone thioester by the polyketide synthase (PKS) tpcC. The atrochrysone carboxyl ACP thioesterase tpcB then breaks the thioester bond and releases the atrochrysone carboxylic acid from tpcC. The decarboxylase tpcK converts atrochrysone carboxylic acid to atrochrysone which is further reduced into emodin anthrone. The next step is performed by the emodin anthrone oxygenase tpcL that catalyzes the oxidation of emodin anthrone to emodin. Emodin O-methyltransferase encoded by tpcA catalyzes methylation of the 8-hydroxy group of emodin to form questin. Ring cleavage of questin is mediated by tpcG and tpcI. TpcG is responsible for the reduction of the keto group at C-10 in questin to a hydroxyl group with the aid of NADPH. The C-10-C-4a bond of the resultant questin hydroquinone is subsequently cleaved by the atypical cofactor-free dioxygenase tpcI, giving rise to desmethylsulochrin. Another methylation step catalyzed by tpcM leads to the formation of sulochrin which is further converted to monomethylsulfochrin by tpcH. Finally, the tpcJ catalyzes the conversion of monomethylsulfochrin to trypacidin. The trypacidin pathway is also able to produce endocrocin via a distinct route from the endocrocin Enc pathway (Probable).
  Evidence for the pathway: experimental (PMID:26242966)
Member: Atrochrysone carboxyl ACP thioesterase, gene tpcB, UniProt Q4WQZ6, EC 3.1.2.-
  (3R)-atrochrysone 2-carbonyl-[ACP] + H2O => (3R)-atrochrysone 2-carboxylate + holo-[ACP] + H(+) [RHEA:64236]
  Cofactors: Zn(2+)
  Function: Atrochrysone carboxyl ACP thioesterase; part of the gene cluster that mediates the biosynthesis of trypacidin, a mycotoxin with antiprotozoal activity and that plays a role in the infection process (PubMed:26242966, PubMed:26278536). Trypacidin is toxic for human pulmonary and bronchial epithelial cells by initiating the intracellular formation of nitric oxide (NO) and hydrogen peroxide (H(2)O(2)), thus triggering host necrotic cell death (PubMed:22319557). Within the pathway, tpcB breaks the thioester bond to release the atrochrysone carboxylic acid from the atrochrysone carboxylic acid synthase (ACAS) tpcC (PubMed:26242966). The pathway begins with the synthesis of atrochrysone thioester by the polyketide synthase (PKS) tpcC. The atrochrysone carboxyl ACP thioesterase tpcB then breaks the thioester bond and releases the atrochrysone carboxylic acid from tpcC. The decarboxylase tpcK converts atrochrysone carboxylic acid to atrochrysone which is further reduced into emodin anthrone. The next step is performed by the emodin anthrone oxygenase tpcL that catalyzes the oxidation of emodin anthrone to emodin. Emodin O-methyltransferase encoded by tpcA catalyzes methylation of the 8-hydroxy group of emodin to form questin. Ring cleavage of questin is mediated by tpcG and tpcI. TpcG is responsible for the reduction of the keto group at C-10 in questin to a hydroxyl group with the aid of NADPH. The C-10-C-4a bond of the resultant questin hydroquinone is subsequently cleaved by the atypical cofactor-free dioxygenase tpcI, giving rise to desmethylsulochrin. Another methylation step catalyzed by tpcM leads to the formation of sulochrin which is further converted to monomethylsulfochrin by tpcH. Finally, the tpcJ catalyzes the conversion of monomethylsulfochrin to trypacidin. The trypacidin pathway is also able to produce endocrocin via a distinct route from the endocrocin Enc pathway (Probable).
  Evidence for the pathway: experimental (PMID:26242966, PMID:26278536)
Member: Atrochrysone carboxylic acid synthase, gene tpcC, UniProt Q4WQZ5, EC 2.3.1.-
  holo-[ACP] + 8 malonyl-CoA + 8 H(+) => (3R)-atrochrysone 2-carbonyl-[ACP] + 8 CO2 + 8 CoA + 2 H2O [RHEA:64232] PMID:26242966
  Function: Non-reducing polyketide synthase; part of the gene cluster that mediates the biosynthesis of trypacidin, a mycotoxin with antiprotozoal activity and that plays a role in the infection process (PubMed:26242966, PubMed:26278536). Trypacidin is toxic for human pulmonary and bronchial epithelial cells by initiating the intracellular formation of nitric oxide (NO) and hydrogen peroxide (H(2)O(2)), thus triggering host necrotic cell death (PubMed:22319557). TpcC catalyzes the first step of the pathway and synthesizes the scaffold of atrochrysone carboxylic acid from malonyl-CoA (PubMed:26242966, PubMed:27611015). The pathway begins with the synthesis of atrochrysone thioester by the polyketide synthase (PKS) tpcC. The atrochrysone carboxyl ACP thioesterase tpcB then breaks the thioester bond and releases the atrochrysone carboxylic acid from tpcC. The decarboxylase tpcK converts atrochrysone carboxylic acid to atrochrysone which is further reduced into emodin anthrone. The next step is performed by the emodin anthrone oxygenase tpcL that catalyzes the oxidation of emodin anthrone to emodin. Emodin O-methyltransferase encoded by tpcA catalyzes methylation of the 8-hydroxy group of emodin to form questin. Ring cleavage of questin is mediated by tpcG and tpcI. TpcG is responsible for the reduction of the keto group at C-10 in questin to a hydroxyl group with the aid of NADPH. The C-10-C-4a bond of the resultant questin hydroquinone is subsequently cleaved by the atypical cofactor-free dioxygenase tpcI, giving rise to desmethylsulochrin. Another methylation step catalyzed by tpcM leads to the formation of sulochrin which is further converted to monomethylsulfochrin by tpcH. Finally, the tpcJ catalyzes the conversion of monomethylsulfochrin to trypacidin. The trypacidin pathway is also able to produce endocrocin via a distinct route from the endocrocin Enc pathway (Probable).
  Evidence for the pathway: experimental (PMID:26242966, PMID:26278536)
Member: Glutathione S-transferase-like protein tpcF, gene tpcF, UniProt Q4WQZ2, EC 2.5.1.-
  Function: Glutathione S-transferase-like protein; part of the gene cluster that mediates the biosynthesis of trypacidin, a mycotoxin with antiprotozoal activity and that plays a role in the infection process (PubMed:26242966, PubMed:26278536). Trypacidin is toxic for human pulmonary and bronchial epithelial cells by initiating the intracellular formation of nitric oxide (NO) and hydrogen peroxide (H(2)O(2)), thus triggering host necrotic cell death (PubMed:22319557). The function of tpcF within the pathway has still to be determined (PubMed:26242966). The pathway begins with the synthesis of atrochrysone thioester by the polyketide synthase (PKS) tpcC. The atrochrysone carboxyl ACP thioesterase tpcB then breaks the thioester bond and releases the atrochrysone carboxylic acid from tpcC. The decarboxylase tpcK converts atrochrysone carboxylic acid to atrochrysone which is further reduced into emodin anthrone. The next step is performed by the emodin anthrone oxygenase tpcL that catalyzes the oxidation of emodin anthrone to emodin. Emodin O-methyltransferase encoded by tpcA catalyzes methylation of the 8-hydroxy group of emodin to form questin. Ring cleavage of questin is mediated by tpcG and tpcI. TpcG is responsible for the reduction of the keto group at C-10 in questin to a hydroxyl group with the aid of NADPH. The C-10-C-4a bond of the resultant questin hydroquinone is subsequently cleaved by the atypical cofactor-free dioxygenase tpcI, giving rise to desmethylsulochrin. Another methylation step catalyzed by tpcM leads to the formation of sulochrin which is further converted to monomethylsulfochrin by tpcH. Finally, the tpcJ catalyzes the conversion of monomethylsulfochrin to trypacidin. The trypacidin pathway is also able to produce endocrocin via a distinct route from the endocrocin Enc pathway (Probable).
  Evidence for the pathway: curator inference (PMID:26242966)
Member: Questin reductase tpcG, gene tpcG, UniProt Q4WQZ1, EC 1.1.1.443
  questin + NADPH + 2 H(+) => questin hydroquinone + NADP(+) [RHEA:86147]
  Evidence for the pathway: curator inference (PMID:26242966)
Member: Methyltransferase tpcH, gene tpcH, UniProt Q4WQZ0, EC 2.1.1.-
  Function: Methyltransferase; part of the gene cluster that mediates the biosynthesis of trypacidin, a mycotoxin with antiprotozoal activity and that plays a role in the infection process (PubMed:26242966, PubMed:26278536). Trypacidin is toxic for human pulmonary and bronchial epithelial cells by initiating the intracellular formation of nitric oxide (NO) and hydrogen peroxide (H(2)O(2)), thus triggering host necrotic cell death (PubMed:22319557). Within the pathway, tpcH is responsible of the methylation of sulochrin to yield monomethylsulfochrin (PubMed:26242966). The pathway begins with the synthesis of atrochrysone thioester by the polyketide synthase (PKS) tpcC. The atrochrysone carboxyl ACP thioesterase tpcB then breaks the thioester bond and releases the atrochrysone carboxylic acid from tpcC. The decarboxylase tpcK converts atrochrysone carboxylic acid to atrochrysone which is further reduced into emodin anthrone. The next step is performed by the emodin anthrone oxygenase tpcL that catalyzes the oxidation of emodin anthrone to emodin. Emodin O-methyltransferase encoded by tpcA catalyzes methylation of the 8-hydroxy group of emodin to form questin. Ring cleavage of questin is mediated by tpcG and tpcI. TpcG is responsible for the reduction of the keto group at C-10 in questin to a hydroxyl group with the aid of NADPH. The C-10-C-4a bond of the resultant questin hydroquinone is subsequently cleaved by the atypical cofactor-free dioxygenase tpcI, giving rise to desmethylsulochrin. Another methylation step catalyzed by tpcM leads to the formation of sulochrin which is further converted to monomethylsulfochrin by tpcH. Finally, the tpcJ catalyzes the conversion of monomethylsulfochrin to trypacidin. The trypacidin pathway is also able to produce endocrocin via a distinct route from the endocrocin Enc pathway (Probable).
  Evidence for the pathway: curator inference (PMID:26242966)
Member: Questin hydroquinone dioxygenase tpcI, gene tpcI, UniProt Q4WQY9, EC 1.13.11.96
  questin hydroquinone + O2 => demethylsulochrin + 2 H(+) [RHEA:86143]
  Evidence for the pathway: curator inference (PMID:26242966)
Member: Oxidoreductase tpcJ, gene tpcJ, UniProt Q4WQY8, EC 1.-.-.-
  Function: Questin oxidase; part of the gene cluster that mediates the biosynthesis of trypacidin, a mycotoxin with antiprotozoal activity and that plays a role in the infection process (PubMed:26242966, PubMed:26278536). Trypacidin is toxic for human pulmonary and bronchial epithelial cells by initiating the intracellular formation of nitric oxide (NO) and hydrogen peroxide (H(2)O(2)), thus triggering host necrotic cell death (PubMed:22319557). TpcJ catalyzes the last step of the pathway which is the conversion of monomethylsulfochrin to trypacidin (PubMed:26242966). The pathway begins with the synthesis of atrochrysone thioester by the polyketide synthase (PKS) tpcC. The atrochrysone carboxyl ACP thioesterase tpcB then breaks the thioester bond and releases the atrochrysone carboxylic acid from tpcC. The decarboxylase tpcK converts atrochrysone carboxylic acid to atrochrysone which is further reduced into emodin anthrone. The next step is performed by the emodin anthrone oxygenase tpcL that catalyzes the oxidation of emodin anthrone to emodin. Emodin O-methyltransferase encoded by tpcA catalyzes methylation of the 8-hydroxy group of emodin to form questin. Ring cleavage of questin is mediated by tpcG and tpcI. TpcG is responsible for the reduction of the keto group at C-10 in questin to a hydroxyl group with the aid of NADPH. The C-10-C-4a bond of the resultant questin hydroquinone is subsequently cleaved by the atypical cofactor-free dioxygenase tpcI, giving rise to desmethylsulochrin. Another methylation step catalyzed by tpcM leads to the formation of sulochrin which is further converted to monomethylsulfochrin by tpcH. Finally, the tpcJ catalyzes the conversion of monomethylsulfochrin to trypacidin. The trypacidin pathway is also able to produce endocrocin via a distinct route from the endocrocin Enc pathway (Probable).
  Evidence for the pathway: curator inference (PMID:26242966)
Member: Atrochrysone carboxylic acid decarboxylase tpcK, gene tpcK, UniProt Q4WQY7, EC 4.1.1.-
  (3R)-atrochrysone 2-carboxylate + H(+) => (3R)-atrochrysone + CO2 [RHEA:64264] PMID:31028901
  Function: Decarboxylase; part of the gene cluster that mediates the biosynthesis of trypacidin, a mycotoxin with antiprotozoal activity and that plays a role in the infection process (PubMed:26242966, PubMed:26278536). Trypacidin is toxic for human pulmonary and bronchial epithelial cells by initiating the intracellular formation of nitric oxide (NO) and hydrogen peroxide (H(2)O(2)), thus triggering host necrotic cell death (PubMed:22319557). Within the pathway, tpcK is responsible for the decarboxylation of atrochrysone carboxylic acid to yield atrochrysone (PubMed:26242966, PubMed:31028901). The pathway begins with the synthesis of atrochrysone thioester by the polyketide synthase (PKS) tpcC. The atrochrysone carboxyl ACP thioesterase tpcB then breaks the thioester bond and releases the atrochrysone carboxylic acid from tpcC. The decarboxylase tpcK converts atrochrysone carboxylic acid to atrochrysone which is further reduced into emodin anthrone. The next step is performed by the emodin anthrone oxygenase tpcL that catalyzes the oxidation of emodin anthrone to emodin. Emodin O-methyltransferase encoded by tpcA catalyzes methylation of the 8-hydroxy group of emodin to form questin. Ring cleavage of questin is mediated by tpcG and tpcI. TpcG is responsible for the reduction of the keto group at C-10 in questin to a hydroxyl group with the aid of NADPH. The C-10-C-4a bond of the resultant questin hydroquinone is subsequently cleaved by the atypical cofactor-free dioxygenase tpcI, giving rise to desmethylsulochrin. Another methylation step catalyzed by tpcM leads to the formation of sulochrin which is further converted to monomethylsulfochrin by tpcH. Finally, the tpcJ catalyzes the conversion of monomethylsulfochrin to trypacidin. The trypacidin pathway is also able to produce endocrocin via a distinct route from the endocrocin Enc pathway (Probable).
  Evidence for the pathway: experimental (PMID:26242966, PMID:31028901)
Member: Anthrone oxygenase tpcL, gene tpcL, UniProt Q4WQY6, EC 1.10.3.-
  emodin anthrone + O2 => emodin + H2O + H(+) [RHEA:64268] PMID:26242966
  Location: Membrane; Multi-pass membrane protein
  Evidence for the pathway: experimental (PMID:26242966)
Member: Methyltransferase tpcM, gene tpcM, UniProt Q4WQY5, EC 2.1.1.-
  demethylsulochrin + S-adenosyl-L-methionine => sulochrin + S-adenosyl-L-homocysteine [RHEA:84827] PMID:26242966
  Evidence for the pathway: curator inference (PMID:26242966)
Member: Isonitrile hydratase-like protein xanA, gene xanA, UniProt Q4WEE0, EC 4.2.1.-
  Location: Membrane; Single-pass membrane protein
  Function: Isonitrile hydratase-like protein; part of the gene cluster that mediates the biosynthesis of the isocyanide xanthocillin and its derivatives (PubMed:29844112). The first step of the pathway consists in the conversion of tyrosine into a vinyl-isonitrile intermediate by the isocyanide synthase xanB (PubMed:29844112). Subsequent oxidative dimerization of this intermediate to form xanthocillin may involve the cytochrome P450 monooxygenase xanG, whose expression is coregulated with that of XanB (PubMed:29844112). Xanthocillin can be further modified by the isonitrile hydratase-like protein xanA which introduces N-formyl groups and the methyltransferase xanE which introduces methyl groups, leading to the production of several derivatives including fumiformamide (PubMed:29844112). Finally, fumiformamide can be subject to both oxidative and reductive cyclization to yield melanocins E and F, respectively (PubMed:29844112).
  Evidence for the pathway: curator inference (PMID:29844112)
Member: Isocyanide synthase xanB, gene xanB, UniProt Q4WED9, EC 1.-.-.-
  Function: Isocyanide synthase; part of the gene cluster that mediates the biosynthesis of the isocyanide xanthocillin and its derivatives (PubMed:29844112). The first step of the pathway consists in the conversion of tyrosine into a vinyl-isonitrile intermediate by the isocyanide synthase xanB (PubMed:29844112). Subsequent oxidative dimerization of this intermediate to form xanthocillin may involve the cytochrome P450 monooxygenase xanG, whose expression is coregulated with that of XanB (PubMed:29844112). Xanthocillin can be further modified by the isonitrile hydratase-like protein xanA which introduces N-formyl groups and the methyltransferase xanE which introduces methyl groups, leading to the production of several derivatives including fumiformamide (PubMed:29844112). Finally, fumiformamide can be subject to both oxidative and reductive cyclization to yield melanocins E and F, respectively (PubMed:29844112).
  Evidence for the pathway: experimental (PMID:29844112)
Member: Xanthocillin biosynthesis cluster protein D, gene xanD, UniProt A4DA06
  Location: Membrane; Single-pass membrane protein
  Function: Part of the gene cluster that mediates the biosynthesis of the isocyanide xanthocillin and its derivatives (PubMed:29844112). The first step of the pathway consists in the conversion of tyrosine into a vinyl-isonitrile intermediate by the isocyanide synthase xanB (PubMed:29844112). Subsequent oxidative dimerization of this intermediate to form xanthocillin may involve the cytochrome P450 monooxygenase xanG, whose expression is coregulated with that of XanB (PubMed:29844112). Xanthocillin can be further modified by the isonitrile hydratase-like protein xanA which introduces N-formyl groups and the methyltransferase xanE which introduces methyl groups, leading to the production of several derivatives including fumiformamide (PubMed:29844112). Finally, fumiformamide can be subject to both oxidative and reductive cyclization to yield melanocins E and F, respectively (PubMed:29844112).
  Evidence for the pathway: curator inference (PMID:29844112)
Member: O-methyltransferase xanE, gene xanE, UniProt Q4WED7, EC 2.1.1.-
  Function: O-methyltransferase; part of the gene cluster that mediates the biosynthesis of the isocyanide xanthocillin and its derivatives (PubMed:29844112). The first step of the pathway consists in the conversion of tyrosine into a vinyl-isonitrile intermediate by the isocyanide synthase xanB (PubMed:29844112). Subsequent oxidative dimerization of this intermediate to form xanthocillin may involve the cytochrome P450 monooxygenase xanG, whose expression is coregulated with that of XanB (PubMed:29844112). Xanthocillin can be further modified by the isonitrile hydratase-like protein xanA which introduces N-formyl groups and the methyltransferase xanE which introduces methyl groups, leading to the production of several derivatives including fumiformamide (PubMed:29844112). Finally, fumiformamide can be subject to both oxidative and reductive cyclization to yield melanocins E and F, respectively (PubMed:29844112).
  Evidence for the pathway: curator inference (PMID:29844112)
Member: Xanthocillin biosynthesis cluster protein F, gene xanF, UniProt Q4WED6
  Function: Part of the gene cluster that mediates the biosynthesis of the isocyanide xanthocillin and its derivatives (PubMed:29844112). The first step of the pathway consists in the conversion of tyrosine into a vinyl-isonitrile intermediate by the isocyanide synthase xanB (PubMed:29844112). Subsequent oxidative dimerization of this intermediate to form xanthocillin may involve the cytochrome P450 monooxygenase xanG, whose expression is coregulated with that of XanB (PubMed:29844112). Xanthocillin can be further modified by the isonitrile hydratase-like protein xanA which introduces N-formyl groups and the methyltransferase xanE which introduces methyl groups, leading to the production of several derivatives including fumiformamide (PubMed:29844112). Finally, fumiformamide can be subject to both oxidative and reductive cyclization to yield melanocins E and F, respectively (PubMed:29844112).
  Evidence for the pathway: curator inference (PMID:29844112)
Member: Cytochrome P450 monooxygenase xanG, gene xanG, UniProt Q4WED5, EC 1.14.-.-
  Cofactors: heme
  Location: Membrane; Single-pass membrane protein
  Function: Cytochrome P450 monooxygenase; part of the gene cluster that mediates the biosynthesis of the isocyanide xanthocillin and its derivatives (PubMed:29844112). The first step of the pathway consists in the conversion of tyrosine into a vinyl-isonitrile intermediate by the isocyanide synthase xanB (PubMed:29844112). Subsequent oxidative dimerization of this intermediate to form xanthocillin may involve the cytochrome P450 monooxygenase xanG, whose expression is coregulated with that of XanB (PubMed:29844112). Xanthocillin can be further modified by the isonitrile hydratase-like protein xanA which introduces N-formyl groups and the methyltransferase xanE which introduces methyl groups, leading to the production of several derivatives including fumiformamide (PubMed:29844112). Finally, fumiformamide can be subject to both oxidative and reductive cyclization to yield melanocins E and F, respectively (PubMed:29844112).
  Evidence for the pathway: curator inference (PMID:29844112)
